Type: natural product

Targets:
- GABAA receptor α1 subunit [GABRA1] (agonist, full agonist, non-selective; human)
- GABAA receptor α2 subunit [GABRA2] (agonist, full agonist, non-selective; human)
- GABAA receptor α3 subunit [GABRA3] (agonist, full agonist, non-selective; human)
- GABAA receptor α4 subunit [GABRA4] (agonist, full agonist, non-selective; human)
- GABAA receptor α5 subunit [GABRA5] (agonist, full agonist, non-selective; human)
- GABAA receptor α6 subunit [GABRA6] (agonist, full agonist, non-selective; human)
- GABAA receptor ρ1 subunit [GABRR1] (agonist, partial agonist, non-selective; human)
- GABAA receptor ρ2 subunit [GABRR2] (agonist, partial agonist, non-selective; human)
- GABAA receptor ρ3 subunit [GABRR3] (agonist, partial agonist, non-selective; human)

Ligand: muscimol